Deciphering the Role of microRNAs in Large-Artery Stiffness Associated With Aging: Focus on miR-181b
Deciphering the Role of microRNAs in Large-Artery Stiffness Associated With Aging: Focus on miR-181b. Jay M. Baraban, et al. Front Physiol. 2021;12:747789. PMC8504676, F1

Signaling pathway mediating role of the TN/TX microRNA-degrading enzyme in regulating aortic stiffness. Schematic diagram integrates results obtained in both in vitro and in vivo studies examining the role of TN/TX and miR-181b in mediating VSMC and aortic stiffness. In this model, aging or AVP stimulation elicit activation of TN/TX which cleaves pre-miR-181b, the precursor of mature miR-181b. Degradation of pre-miR-181b prevents Dicer from generating mature miR-181b. The subsequent decrease in levels of mature miR-181b blocks its ability to silence translation of its mRNA targets. Although the identity of these mRNA targets remains to be identified, we hypothesize that allowing them to be translated by reducing miR-181b levels leads to increased extracellular levels of TGF-β. According to this model, excess TGF-β signaling drives the increase in VSMC and ECM stiffness underlying LAS.
